PPP2R2B
Organism: Homo sapiens
Modification: phosphorylation
Protein name: Serine/threonine-protein phosphatase 2A 55 kDa regulatory subunit B beta isoform

Substrates and sites (the sources may list a subunit or partner of the modifying enzyme):
1. AR: Ser83 [SIGNOR; PMID 27858941]
2. GSK3B: Ser9 [SIGNOR; PMID 20080667]
3. MAP3K5: Ser966 [SIGNOR; PMID 27858941]